Curated chemical-gene interactions, Comparative Toxicogenomics Database
Organism: Brachionus koreanus

The compound results in increased expression of mRNA:
- GSTO1, GSTZ1, HPGDS.S (PMID 23707386)

Effects on cell and tissue processes:
- the compound results in increased positive regulation of reactive oxygen species biosynthetic process, in Tissues (PMID 23707386)

Compound: cupric chloride (MeSH C029892)
